Fas apoptotic pathway
Autoimmune lymphoproliferative syndrome: more than a FAScinating disease. Karen Bride, et al. F1000Res. 2017;6:1928. PMC5668920, F1

In an attempt to downregulate an immune response, activated B and T cells upregulate FAS while activated T cells will activate FAS ligand (FASL). These cells will interact and trigger a caspase cascade, leading to proteolysis, DNA degradation, and apoptosis. This FAS-mediated pathway is part of the extrinsic apoptotic pathway. In contrast, mitochondrial-induced apoptosis after cellular stress is part of the intrinsic apoptotic pathway.

Automatic matches of the figure's words to Homo sapiens gene names (unchecked): CD28, FAS, NRAS, LRBA
Automatic matches of the figure's words to Mus musculus gene names (unchecked): Fasl, Cd28, tor, Fas, Nras, Lrba
